Complex: LRP2, Low-density lipoprotein receptor-related protein 2 complex
Organism: Homo sapiens
Complex Portal accession: CPX-27462
Also called: Megalin complex; LDL receptor complex
Assembly: Homodimer

Multi-ligand receptor complex which mediates endocytosis and clearance of a diverse range of key ligands, including amyloid beta, INS (P01308), IGF1 (P05019), APOE (P02649), and SELENOP (P49908). In the central nervous system, it regulates neuronal survival, regeneration, neurite outgrowth, and synaptic plasticity, and exerts neurotrophic effects through Transthyretin (P02766) binding, while modulating APP/APBB1 (P05067/O00213) and metallothionein-related pathways. Highly expressed in renal proximal tubules, where it facilitates reabsorption of SELENOP, with mutations leading to Donnai-Barrow syndrome. Plays a critical role in embryonic development and adult tissue homeostasis. Loss of receptor function can cause multiple organ dysfunctions, including forebrain malformations (holoprosencephaly) and tubular renal reabsorption defects.

Properties: LRP2's extracellular domain (ECD) is organized into two conserved domain types: (1) ligand-binding repeats (LBDs) and (2) EGF-precursor homology domains. The amino-terminal LBD confers ligand specificity and consists of cysteine-rich complement-type ligand-binding repeats (LBRs, also called type A repeats). LRP2 has a particularly large ECD, containing eight YWTD beta-propeller motifs, each interspersed with EGF-like and LA repeats.

Gene Ontology: low-density lipoprotein receptor complex (GO:0062136); receptor-mediated endocytosis (GO:0006898); low-density lipoprotein particle receptor activity (GO:0005041)

Components:
1. LRP2 (Low-density lipoprotein receptor-related protein 2, UniProt P98164), 2 copies

Disease: Donnai-Barrow syndrome [MIM:222448], a FACIOOCULOACOUSTICORENAL SYNDROME is an autosomal recessive syndrome characterized by complete or partial agenesis of the corpus callosum, congenital diaphragmatic hernia, facial dysmorphology, ocular anomalies, sensorineural hearing loss, developmental delay, and proteinuria. There is variability in the expression of some features, such as diaphragmatic hernia, corpus callosum anomalies and proteinuria.
PDB structures: pdb_00009cwm
Evidence: physical interaction evidence used in manual assertion (ECO:0000353); emdb:EMD-45967
References: PMID 28497274, PMID 36012187, PMID 41998130, PMID 17632512